Organism: Arabidopsis thaliana
Source: AGRIS AtRegNet

Targets (1):
- MYB83 (AT3G08500), myb domain protein 83: direct, Taylor-Teeples et al. 2014, PMID 25533953

Regulon: ARF8 regulon
Regulator gene: AT5G37020, auxin response factor 8
